Caption: Transmethylation Pathway illustrating the folate-dependent remethylation process. This figure emphasizes the role of riboflavin (B2) in producing N-5,10-methyltetrahydrofolate, pyridoxine (B6) in synthesizing N-5,10-methylenetetrahydrofolate, and folate (B9) in forming tetrahydrofolate (8, 10, 26, 27, 32, 33). Additionally, it highlights the combined function of folate (B9) and cobalamin (B12) in the synthesis of methionine synthase (9, 13, 20, 22, 44, 61)
Paper: Exploring neuropsychiatric manifestations of vitamin B complex deficiencies. Anamaria Han, et al. Front Psychiatry. 2025;16(NA). PMC12401900, F5
Pathway figure: Transmethylation Pathway illustrating the folate-dependent remethylation process
